Protein: SPATA13 (spermatogenesis associated 13)
Organism: Homo sapiens
Source: PhosphoSitePlus regulatory sites
Protein type: GEF; GEF, Rac/Rho
UniProt: Q96N96

Modified sites with a known effect (1):
- S106 phosphorylation: SDGGTEPsALVDDNG | function: activity, induced | process: cell motility, induced; cell adhesion, altered | note: Rac activation, regulates adhesion turnover, SPATA13 GEF activity promoted | PMID 24874604
